Schematic diagram describing Src regulation by trafficking
Endocytosis and the Src family of non-receptor tyrosine kinases. James Reinecke, et al. Biomol Concepts. ;5(2):143-155. PMC4286324, F3

Schematic diagram describing Src regulation by trafficking. While the regulatory components of the Src ERC-PM pathway are partially understood, the endocytic fate of Src at the plasma membrane is less clear. Src may be recycled via the PM-ERC pathway and/or degraded via the PM to lysosome pathway depending on the cellular context (see text ‘Expert Opinion’ for details).

Automatic matches of the figure's words to Homo sapiens gene names (unchecked): SRC, RHOB, EHD1
